Targeting the protein-protein interaction between IRS1 and mutant p110A for cancer therapy
Targeting the protein-protein interaction between IRS1 and mutant p110α for cancer therapy. Yujun Hao, et al. Toxicol Pathol. ;42(1):140-147. PMC3916152, F4

In cancer cells harboring p110α helical domain mutations, IRS1 directly binds to mutant p110α and brings it the cell membrane, thereby activating the PI3K-AKT signaling pathway independent of any stimulation by growth factor.

Possible Homo sapiens genes, matched automatically to the figure's text: PIK3R1, PIK3R2, ARHGEF7, CBFA2T2, PPP1R13B, PPP1R12C, IRS1, PIK3CA
